Pathway figure: Ethylene (ET) could regulate different nutrient deficiency responses through two distinct signal transduction pathways
Paper: Ethylene and the Regulation of Physiological and Morphological Responses to Nutrient Deficiencies. María José García, et al. Plant Physiol. 2015 Sep;169(1):51-60. PMC4577413, F3

Caption: Ethylene (ET) could regulate different nutrient deficiency responses through two distinct signal transduction pathways. One pathway is CTR1-EIN2 dependent, and the other is CTR1-EIN2 independent (instead, using Arabidopsis His Phosphotransfer [AHP] proteins and Arabidopsis Response Regulators [ARRs]; ). This model is supported by data showing that ctr1 and ein2 mutants respond to both and ET inhibitors for some physiological responses (, , ; ). It is possible that both pathways can act independently (A) or that both can interact and converge downstream through EIN3/EILs (B) depending on the responses (). ─╢, Inhibition; →, promotion.
